# nebulin
KEGG ortholog K18267
Symbol: NEB

[Pathways]
  Cytoskeleton in muscle cells (map04820)

[Diseases]
  Nemaline myopathy (H00698)
  Arthrogryposis multiplex congenita (H02299)

[Functional classification]
  KEGG Orthology (KO) > Brite Hierarchies > Protein families: signaling and cellular processes > Exosome
  Exosome > Exosomal proteins > Exosomal proteins of other body fluids (saliva and urine) > K27694  NDRG3; protein NDRG3

[Genes in model organisms]
  Homo sapiens (human): NEB
  Mus musculus (house mouse): Neb
  Rattus norvegicus (rat): Neb
  Danio rerio (zebrafish): neb

[Cross-references]
  GO: 0008307

[References]
  Ma K and Wang K. Interaction of nebulin SH3 domain with titin PEVK and myopalladin: implications for the signaling and assembly role of titin and nebulin. FEBS Lett 532:273-8 (2002) PMID:12482578
